Pathway figure: Lipid-Derived Mediators are Pivotal to Leukocyte and Lung Cell Responses in Sepsis and ARDS
Paper: Lipid-Derived Mediators are Pivotal to Leukocyte and Lung Cell Responses in Sepsis and ARDS. Julie Nijmeh, et al. Cell Biochem Biophys. 2021;79(3):449-459. PMC8236093, F1
Automatic matches of the figure's words to Homo sapiens gene names (unchecked): FPR2, LGR6, GPR37

Caption: SPMs, their receptors, signaling and actions in neutrophils. Simplified biosynthesis pathway of the SPM families namely lipoxins, maresins, resolvins, and protectins with examples of identified receptors. Downstream signaling pathways and polyisoprenyl phosphate remodeling in neutrophils upon LXA4-ALX interactions: LXA4 acts as a “stop signal” during inflammation to inhibit PLD, PI3K, NFkB among others and block PSDP turnover to PSMP. PSDP inhibits PLD and PI3K to further reduce pro-inflammatory responses. Red lines represent inhibition, and black arrows represent activation of a pathway. PMN, polymorphonuclear neutrophils. Signaling schematic was adapted from Bonnans et al. and Krishnamoorthy et al. [, ]. Created with BioRender.com
